Data on one enzyme class from the literature (BRENDA)
Reaction: ATP + O-phospho-L-serine + tRNACys = AMP + diphosphate + O-phospho-L-seryl-tRNACys

Reaction and mechanism:
- ATP + O-phospho-L-serine + tRNACys = AMP + diphosphate + O-phospho-L-seryl-tRNACys (anticodon recognition mechanism); Archaeoglobus fulgidus [Fukunaga 2007]

Natural substrates and products:
- Methanocaldococcus jannaschii synthesizes Cys-tRNACys by an indirect pathway, whereby O-phosphoseryl-tRNA synthetase acylates tRNACys with phosphoserine, and Sep-tRNA-Cys-tRNA synthase converts the tRNA-bound phosphoserine to cysteine. Methanocaldococcus jannaschii SepRS differs from CysRS by recruiting the m1G37 modification as a determinant for aminoacylation; Methanocaldococcus jannaschii [Zhang 2008]
- two-step Cys-tRNACys formation: in organisms like Archaeoglobus fulgidus lacking a canonical cysteinyl-tRNA synthetase for the direct Cys-tRNACys formation, Cys-tRNACys is produced by the indirect pathway, in which the noncanonical O-phosphoseryl-tRNA synthetase, SepRS, ligates the noncanonical amino acid O-phosphoserine, Sep, to tRNACys, and the Sep-tRNA:Cys-tRNA synthase converts the produced Sep-tRNACys to Cys-tRNACys, overview, the SepRS/SepCysS pathway is the sole route for cysteine biosynthesis in the organism; Archaeoglobus fulgidus [Fukunaga 2007]
- two-step Cys-tRNACys formation: in organisms like Methanococcus jannaschii lacking a canonical cysteinyl-tRNA synthetase for the direct Cys-tRNACys formation, Cys-tRNACys is produced by the indirect pathway, in which the noncanonical O-phosphoseryl-tRNA synthetase, SepRS, ligates the noncanonical amino acid O-phosphoserine, Sep, to tRNACys, and the Sep-tRNA:Cys-tRNA synthase converts the produced Sep-tRNACys to Cys-tRNACys, overview, the SepRS/SepCysS pathway is the sole route for cysteine biosynthesis in the organism; Methanocaldococcus jannaschii [Fukunaga 2007]
- ATP + O-phospho-L-serine + tRNACys -> AMP + diphosphate + O-phospho-L-serine-tRNACys; Methanocaldococcus jannaschii, Archaeoglobus fulgidus [Fukunaga 2007]
- ATP + O-phospho-L-serine + tRNACys -> AMP + diphosphate + O-phospho-L-seryl-tRNACys; Methanocaldococcus jannaschii, Archaeoglobus fulgidus, Methanosarcina mazei, Methanococcus maripaludis, Candidatus Bathyarchaeota, Candidatus Parcubacteria, Chloroflexi [Zhang 2008, Fukunaga 2008, Hauenstein 2008b, Chen 2016, Mukai 2017, Chen 2017, Liu 2014]
- ATP + O-phospho-L-serine + tRNACys -> AMP + diphosphate + O-phospho-L-seryl-tRNACys (Methanocaldococcus jannaschii synthesizes Cys-tRNACys by an indirect pathway, whereby O-phosphoseryltRNA synthetase (SepRS) acylates tRNACys with phosphoserine (Sep), and Sep-tRNACys-tRNA synthase (SepCysS) converts the tRNA-bound phosphoserine to cysteine); Methanocaldococcus jannaschii [Zhang 2008]
- ATP + O-phospho-L-serine + tRNACys -> AMP + diphosphate + O-phospho-L-seryl-tRNACys (Methanococcus maripaludis encodes both the direct and indirect paths for Cys-tRNACys synthesis. SepS (encoding SepRS) can be deleted when the organism is grown in the presence of Cys); Methanococcus maripaludis [Yuan 2008]
- ATP + O-phospho-L-serine + tRNACys -> AMP + diphosphate + O-phospho-L-seryl-tRNACys (half-of-the-sites activity: the tetrameric enzyme binds two tRNAs. Only two of the four chemically equivalent subunits catalyze formation of phosphoseryl adenylate); Methanosarcina mazei [Hauenstein 2008b]
- ATP + O-phospho-L-serine + tRNACys -> AMP + diphosphate + O-phospho-L-seryl-tRNACys (phosphoseryl-tRNA synthetase is a natural non-standard aminoacyl-tRNA synthetase, which charges a non-standard amino acid, phosphoserine, to tRNACys containing a GCA anticodon for tRNA-dependent cysteine biosynthesis in some archaea); Archaeoglobus fulgidus [Fukunaga 2008]
- ATP + O-phospho-L-serine + tRNACys -> AMP + diphosphate + O-phospho-L-seryl-tRNACys (some methanogenic archaea synthesize Cys-tRNACys needed for protein synthesis using both a canonical cysteinyl-tRNA synthetase as well as a set of two enzymes that operate via a separate indirect pathway. In the indirect route, Sep-tRNACys is first synthesized by SepRS, and this misacylated intermediate is then converted to Cys-tRNACys by Sep-tRNA:Cys-tRNA synthase via a pyridoxal phosphate-dependent mechanism, structural basis for the tRNACys isoacceptor preferences of SepRS and CysRS, detailed overview); Methanosarcina mazei [Hauenstein 2008a]
- ATP + O-phospho-L-serine + tRNACys -> AMP + diphosphate + O-phospho-L-seryl-tRNACys (the enzyme charges tRNACys with a 3'-deoxyadenosine, but not tRNACys without A76 or with a 2'-deoxyadensosine); Methanococcus maripaludis [Englert 2013]

Substrates and products:
- SepRS is able to discriminate against the noncognate amino acids glutamate, serine, and phosphothreonine without the need for a separate hydrolytic editing site; Methanosarcina mazei [Hauenstein 2008b]
- SepRS is able to discriminate against the noncognate amino acids glutamate, serine, and phosphothreonine without the need for a separate hydrolytic editing site. Determination of the ATP-diphosphate exchange activity. Serine and glutamate are poor substrates, overview; Methanosarcina mazei [Hauenstein 2008b]
- kinetic and binding measurements show that both SepRS and Sep-tRNA-Cys-tRNA synthase, SepCysS, bind the reaction intermediate Sep-tRNACys tightly, and these two enzymes form a stable binary complex that promotes conversion of the intermediate to the product and sequesters the intermediate from binding to elongation factor EF-1alpha or infiltrating into the ribosome, mechanism of the binary complex, detailed overview; Methanocaldococcus jannaschii [Zhang 2008]
- substrate specificity, site-specific incorporation of phosphoserine into proteins by mutant D418N/D420N/T423V in response to the 7-(2-thienyl)-imidazo[4,5-b]pyridineUA or C7-(2-thienyl)-imidazo[4,5-b]pyridineA codons within mRNA, substrate binding structures and structural models for tRNA anticodon recognition, overview; Archaeoglobus fulgidus [Fukunaga 2008]
- two-step Cys-tRNACys formation: in organisms like Archaeoglobus fulgidus lacking a canonical cysteinyl-tRNA synthetase for the direct Cys-tRNACys formation, Cys-tRNACys is produced by the indirect pathway, in which the noncanonical O-phosphoseryl-tRNA synthetase, SepRS, ligates the noncanonical amino acid O-phosphoserine, Sep, to tRNACys, and the Sep-tRNA:Cys-tRNA synthase converts the produced Sep-tRNACys to Cys-tRNACys, overview, the SepRS/SepCysS pathway is the sole route for cysteine biosynthesis in the organism. RNA substrate specificity of wild-type and mutant enzymes, overview, structural insights into the first step of RNA-dependent cysteine biosynthesis, a two-step mechanism, in archaea; Archaeoglobus fulgidus [Fukunaga 2007]
- ATP + O-phospho-L-serine + m1G37-tRNACys -> AMP + diphosphate + O-phospho-L-seryl-m1G37-tRNACys; Methanocaldococcus jannaschii [Zhang 2008]
- ATP + O-phospho-L-serine + tRNAAmber -> AMP + diphosphate + O-phospho-L-serine-tRNAAmber (recognition of U34 and C35 of tRNAAmber by mutant E418N/E420N, no activity with wild-type SepRS, overview); Archaeoglobus fulgidus [Fukunaga 2007]
- ATP + O-phospho-L-serine + tRNAAmber -> AMP + diphosphate + O-phospho-L-seryl-tRNAAmber (mutant D418N/D420N/T423V); Archaeoglobus fulgidus [Fukunaga 2008]
- ATP + O-phospho-L-serine + tRNACys -> AMP + diphosphate + O-phospho-L-serine-tRNACys (tRNA substrate from Escherichia coli, wheat germ and Saccharomyces cerevisiae in a mixture, the catalytic domain of SepRS recognizes the negatively charged side chain of O-phosphoserine at a noncanonical site, using the dipole moment of a conserved alpha-helix, the unique C-terminal domain specifically recognizes the anticodon GCA of tRNACys, overview); Archaeoglobus fulgidus [Fukunaga 2007]
- ATP + O-phospho-L-serine + tRNACys -> AMP + diphosphate + O-phospho-L-seryl-tRNACys; Methanococcus maripaludis [Yuan 2008]
- ATP + O-phospho-L-serine + tRNACys -> AMP + diphosphate + O-phospho-L-seryl-tRNACys (SepRS differs from CysRS (EC 6.1.1.16) by recruiting the m1G37 modification as a determinant for aminoacylation, and in showing limited discrimination against mutations of conserved nucleotides. O-PhosphoseryltRNA synthetase and Sep-tRNACys-tRNA synthase bind the reaction intermediate O-phospho-L-serine-tRNACys tightly, and these two enzymes form a stable binary complex that promotes conversion of the intermediate to the product and sequesters the intermediate from binding to elongation factor EF-1a or infiltrating into the ribosome); Methanocaldococcus jannaschii [Zhang 2008]
- ATP + O-phospho-L-serine + tRNACys -> AMP + diphosphate + O-phospho-L-seryl-tRNACys (SepRS differs from CysRS by recruiting the m1G37 modification as a determinant for aminoacylation, and in showing limited discrimination against mutations of conserved nucleotides. The enzyme requires the S-adenosylmethione-dependent formation of m1G37 in the anticodon loop for efficient aminoacylation); Methanocaldococcus jannaschii [Zhang 2008]
- ATP + O-phospho-L-serine + tRNACys -> AMP + diphosphate + O-phospho-L-seryl-tRNACys (cognate substrate is tRNACys with the GCA anticodon, tRNACys containing the (pyrrole-2-carbaldehyde)UA anticodon); Archaeoglobus fulgidus [Fukunaga 2008]
- ATP + O-phospho-L-serine + tRNACys -> AMP + diphosphate + O-phospho-L-seryl-tRNACys (efficient phosphoserylation by SepRS requires methylation of tRNACys at the N1 position of G37 in the anticodon loop. Comparative aminoacylation kinetics by CysRS (EC 6.1.1.16) and SepRS reveals that each enzyme prefers a distinct tRNACys isoacceptor or pair of isoacceptors); Methanosarcina mazei [Hauenstein 2008a]
- ATP + O-phospho-L-serine + tRNACys -> AMP + diphosphate + O-phospho-L-seryl-tRNACys (half-of-the-sites activity: the tetrameric enzyme binds two tRNAs. Only two of the four chemically equivalent subunits catalyze formation of phosphoseryl adenylate. Efficient phosphoserylation by SepRS requires methylation of tRNACys at the N1 position of G37 in the anticodon loop); Methanosarcina mazei [Hauenstein 2008b]
- ATP + O-phospho-L-serine + tRNACys -> AMP + diphosphate + O-phospho-L-seryl-tRNACys (recognition determinants distinguishing the tRNAs reside in the globular core of the molecule. The enzyme also requires the S-adenosylmethione-dependent formation of m1G37 in the anticodon loop for efficient aminoacylation); Methanosarcina mazei [Hauenstein 2008a]
- ATP + O-phospho-L-serine + tRNACys -> AMP + diphosphate + O-phospho-L-seryl-tRNACys (the tetrameric enzyme binds two tRNAs and only two of the four chemically equivalent subunits catalyze formation of phosphoseryl adenylate. tRNACys binding to SepRS also enhances the capacity of the enzyme to discriminate among amino acids, indicating the existence of functional connectivity between the tRNA and amino acid binding sites of the enzyme); Methanosarcina mazei [Hauenstein 2008b]
- ATP + O-phospho-L-serine + tRNAOpal -> AMP + diphosphate + O-phospho-L-serine-tRNAOpal (recognition of U34 and C35 of tRNAOpal by mutant E418N/E420N, no activity with wild-type SepRS, overview); Archaeoglobus fulgidus [Fukunaga 2007]
- ATP + O-phospho-L-serine + tRNAOpal -> AMP + diphosphate + O-phospho-L-seryl-tRNAOpal (mutant D418N/D420N/T423V); Archaeoglobus fulgidus [Fukunaga 2008]
- ATP + O-phospho-L-threonine + tRNACys -> AMP + diphosphate + O-phospho-L-threonyl-tRNACys (about 35% of the plateau aminoacylation observed with O-phospho-L-serine); Methanosarcina mazei [Hauenstein 2008b]
- ATP + O-phospho-L-threonine + tRNACys -> AMP + diphosphate + O-phospho-L-threonyl-tRNACys (low activity); Methanosarcina mazei [Hauenstein 2008b]

Cofactors:
- ATP; Methanosarcina mazei, Methanocaldococcus jannaschii, Archaeoglobus fulgidus, Methanococcus maripaludis, Candidatus Bathyarchaeota, Candidatus Parcubacteria, Chloroflexi [Hauenstein 2008a, Zhang 2008, Fukunaga 2008, Hauenstein 2008b, Englert 2013, Chen 2016, Mukai 2017, Chen 2017, Liu 2014]

Metals and ions:
- Mg2+; Methanosarcina mazei, Methanocaldococcus jannaschii, Archaeoglobus fulgidus [Hauenstein 2008a, Zhang 2008, Fukunaga 2008, Hauenstein 2008b]

KM:
- Km-values for tRNACys isoacceptor; Methanosarcina mazei [Hauenstein 2008a]
- kinetic analysis of Sep-tRNA formation, overview; Archaeoglobus fulgidus [Fukunaga 2008]
- recombinant enzyme, ATP/diphosphate and aminoacylation kinetics, Michaelis-Menten kinetics; Methanosarcina mazei [Hauenstein 2008b]
- steady-state aminoacylation kinetics; Methanosarcina mazei [Hauenstein 2008a]
- steady-state and single-turnover kinetics, kinetic analysis, overview; Methanocaldococcus jannaschii [Zhang 2008]
- 0.00097 mM for m1G37-tRNACys (60°C, pH 6.0, steady-state kinetics); Methanocaldococcus jannaschii [Zhang 2008]
- 0.0011 mM for tRNACys (60°C, pH 6.0, steady-state kinetics); Methanocaldococcus jannaschii [Zhang 2008]
- 0.0064 mM for tRNACys (pH 7.5, 37°C, recombinant enzyme); Methanosarcina mazei [Hauenstein 2008a]
- 0.007 mM for tRNACys (pH 7.5, 37°C, recombinant enzyme, native tRNACys); Methanocaldococcus jannaschii [Zhang 2008]
- 0.0097 mM for tRNACys (pH 7.5, 37°C, recombinant enzyme, m1G37 tRNACys); Methanocaldococcus jannaschii [Zhang 2008]
- 0.0116 mM for tRNACys (at pH 7.5 and 60°C); Methanococcus maripaludis [Liu 2014]
- 0.0269 mM for tRNACys (pH 7.6, 50°C, wild-type enzyme); Archaeoglobus fulgidus [Fukunaga 2008]
- 0.0372 mM for tRNACys (pH 7.6, 50°C, mutant D418N/D420N/T423V); Archaeoglobus fulgidus [Fukunaga 2008]
- 0.04 mM for O-phospho-L-serine (wild-type enzyme); Methanosarcina mazei [Hauenstein 2008b]
- 0.15 mM for O-phospho-L-serine (pH 7.5, 37°C, recombinant mutant T307S); Methanosarcina mazei [Hauenstein 2008b]
- 0.151 mM for tRNACys (50°C, pH 7.6, tRNACys containing the (pyrrole-2-carbaldehyde)UA anticodon, mutant enzyme D418N D420N T423V); Archaeoglobus fulgidus [Fukunaga 2008]
- 0.151 mM for tRNACys (50°C, pH 7.6, tRNACys containing the C(pyrrole-2-carbaldehyde)A anticodon, mutant enzyme D418N D420N T423V); Archaeoglobus fulgidus [Fukunaga 2008]
- 0.269 mM for tRNACys (50°C, pH 7.6, tRNACys with the GCA anticodon, wild-type enzyme); Archaeoglobus fulgidus [Fukunaga 2008]
- 0.27 mM for O-phospho-L-serine (pH 7.5, 37°C, recombinant enzyme); Methanosarcina mazei [Hauenstein 2008b]
- 0.93 mM for O-phospho-L-threonine (pH 7.5, 37°C, recombinant mutant T307S); Methanosarcina mazei [Hauenstein 2008b]
- 2.2 mM for O-phospho-L-threonine (pH 7.5, 37°C, recombinant enzyme); Methanosarcina mazei [Hauenstein 2008b]
- 8.4 mM for O-phospho-L-threonine (wild-type enzyme); Methanosarcina mazei [Hauenstein 2008b]

kcat:
- turnover number for tRNACys isoacceptor; Methanosarcina mazei [Hauenstein 2008a]
- 0.0054 s-1 for O-phospho-L-threonine (wild-type enzyme); Methanosarcina mazei [Hauenstein 2008b]
- 0.008 s-1 for tRNACys (pH 7.6, 50°C, mutant D418N/D420N/T423V); Archaeoglobus fulgidus [Fukunaga 2008]
- 0.014 s-1 for O-phospho-L-threonine (pH 7.5, 37°C, recombinant enzyme); Methanosarcina mazei [Hauenstein 2008b]
- 0.021 s-1 for O-phospho-L-threonine (pH 7.5, 37°C, recombinant mutant T307S); Methanosarcina mazei [Hauenstein 2008b]
- 0.0471 s-1 for tRNACys (50°C, pH 7.6, tRNACys containing the (pyrrole-2-carbaldehyde)UA anticodon, mutant enzyme D418N D420N T423V); Archaeoglobus fulgidus [Fukunaga 2008]
- 0.048 s-1 for tRNACys (50°C, pH 7.6, tRNACys containing the C(pyrrole-2-carbaldehyde)A anticodon, mutant enzyme D418N D420N T423V); Archaeoglobus fulgidus [Fukunaga 2008]
- 0.07 s-1 for tRNACys (60°C, pH 6.0, steady-state kinetics); Methanocaldococcus jannaschii [Zhang 2008]
- 0.07 s-1 for tRNACys (at pH 7.5 and 60°C); Methanococcus maripaludis [Liu 2014]
- 0.115 s-1 for tRNACys (50°C, pH 7.6, tRNACys with the GCA anticodon, wild-type enzyme); Archaeoglobus fulgidus [Fukunaga 2008]
- 0.115 s-1 for tRNACys (pH 7.6, 50°C, wild-type enzyme); Archaeoglobus fulgidus [Fukunaga 2008]
- 0.12 s-1 for tRNACys (pH 7.5, 37°C, recombinant enzyme); Methanosarcina mazei [Hauenstein 2008a]
- 0.24 s-1 for m1G37-tRNACys (60°C, pH 6.0, steady-state kinetics); Methanocaldococcus jannaschii [Zhang 2008]
- 0.24 s-1 for tRNACys (pH 7.5, 37°C, recombinant enzyme, m1G37 tRNACys); Methanocaldococcus jannaschii [Zhang 2008]
- 0.45 s-1 for O-phospho-L-serine (wild-type enzyme); Methanosarcina mazei [Hauenstein 2008b]
- 1 s-1 for tRNACys (pH 7.5, 37°C, recombinant enzyme, native tRNACys); Methanocaldococcus jannaschii [Zhang 2008]
- 10.6 s-1 for O-phospho-L-serine (pH 7.5, 37°C, recombinant enzyme); Methanosarcina mazei [Hauenstein 2008b]
- 11.2 s-1 for O-phospho-L-serine (pH 7.5, 37°C, recombinant mutant T307S); Methanosarcina mazei [Hauenstein 2008b]

Specific activity:
- recombinant enzyme, ATP-diphosphate exchange activity; Methanosarcina mazei [Hauenstein 2008b]

Variants:
- engineering of SepRS to recognize tRNACys mutants with the anticodons UCA and CUA on the basis of the structure, phosphoserine ligation activity of the wild-type and mutant SepRSs for tRNACys, overview; Archaeoglobus fulgidus [Fukunaga 2007]
- mutation of the three anticodon nucleotides, G34, C35 and A36, as well as the next residue, G37, reduces the phosphoserylation activity; Methanocaldococcus jannaschii [Fukunaga 2007]
- D418N/D420N/T423V (site-directed mutagenesis, the mutant shows reduced activity and altered substrate specificity compared to the wild-type enzyme, it is active with tRNA substrate containing unusual residues 7-(2-thienyl)-imidazo[4,5-b]pyridine and pyrrole-2-carbaldehyde in the anticodon, overview); Archaeoglobus fulgidus [Fukunaga 2008]
- E418D (site-directed mutagenesis, the mutant shows reduced activity and altered tRNA substrate specificity, compared to the wild-type enzyme); Archaeoglobus fulgidus [Fukunaga 2007]
- E418D/E420D (site-directed mutagenesis, the mutant shows reduced activity and altered tRNA substrate specificity, compared to the wild-type enzyme); Archaeoglobus fulgidus [Fukunaga 2007]
- E418D/E420Q (site-directed mutagenesis, the mutant shows reduced activity and altered tRNA substrate specificity, compared to the wild-type enzyme); Archaeoglobus fulgidus [Fukunaga 2007]
- E418N (site-directed mutagenesis, the mutant shows reduced activity and altered tRNA substrate specificity, compared to the wild-type enzyme); Archaeoglobus fulgidus [Fukunaga 2007]
- E418N/E420D (site-directed mutagenesis, the mutant shows reduced activity and altered tRNA substrate specificity, compared to the wild-type enzyme); Archaeoglobus fulgidus [Fukunaga 2007]
- E418N/E420N (site-directed mutagenesis, the mutant shows reduced activity and altered tRNA substrate specificity, compared to the wild-type enzyme); Archaeoglobus fulgidus [Fukunaga 2007]
- E418N/E420N/T423V (efficiently charged phosphoserine to tRNA containing the (pyrrole-2-carbaldehyde)UA anticodon); Archaeoglobus fulgidus [Fukunaga 2008]
- E418N/E420N/T423V (site-directed mutagenesis, the mutant shows reduced activity and altered tRNA substrate specificity, compared to the wild-type enzyme); Archaeoglobus fulgidus [Fukunaga 2007]
- E418N/E420Q (site-directed mutagenesis, the mutant shows reduced activity and altered tRNA substrate specificity, compared to the wild-type enzyme); Archaeoglobus fulgidus [Fukunaga 2007]
- E418Q (site-directed mutagenesis, the mutant shows reduced activity and altered tRNA substrate specificity, compared to the wild-type enzyme); Archaeoglobus fulgidus [Fukunaga 2007]
- E418Q/E420D (site-directed mutagenesis, the mutant shows reduced activity and altered tRNA substrate specificity, compared to the wild-type enzyme); Archaeoglobus fulgidus [Fukunaga 2007]
- E418Q/E420N (site-directed mutagenesis, the mutant shows reduced activity and altered tRNA substrate specificity, compared to the wild-type enzyme); Archaeoglobus fulgidus [Fukunaga 2007]
- E418Q/E420Q (site-directed mutagenesis, the mutant shows reduced activity and altered tRNA substrate specificity, compared to the wild-type enzyme); Archaeoglobus fulgidus [Fukunaga 2007]
- E420D (site-directed mutagenesis, the mutant shows reduced activity and altered tRNA substrate specificity, compared to the wild-type enzyme); Archaeoglobus fulgidus [Fukunaga 2007]
- E420K (site-directed mutagenesis, the mutant shows reduced activity and altered tRNA substrate specificity, compared to the wild-type enzyme); Archaeoglobus fulgidus [Fukunaga 2007]
- E420N (site-directed mutagenesis, the mutant shows reduced activity and altered tRNA substrate specificity, compared to the wild-type enzyme); Archaeoglobus fulgidus [Fukunaga 2007]
- E420Q (site-directed mutagenesis, the mutant shows reduced activity and altered tRNA substrate specificity, compared to the wild-type enzyme); Archaeoglobus fulgidus [Fukunaga 2007]
- E420R (site-directed mutagenesis, the mutant shows reduced activity and altered tRNA substrate specificity, compared to the wild-type enzyme); Archaeoglobus fulgidus [Fukunaga 2007]
- T307S (mutant reveals a 3.2fold improvement in kcat/Km for phosphothreonyl adenylate synthesis, as compared with wild-type SepRS. The mutant is unable to transfer phosphothreonine to tRNACys at greater than 10% plateau levels); Methanosarcina mazei [Hauenstein 2008b]
- T307S (site-directed mutagenesis, the mutant shows increased activity with phosphothreonine, thus reduced substrate specificity); Methanosarcina mazei [Hauenstein 2008b]

Subunits:
- both SepRS and SepCysS are active as a monomer in theSepRSSepCysS binary complex; Methanocaldococcus jannaschii [Zhang 2008]
- the tetrameric enzyme binds two tRNAs and only two of the four chemically equivalent subunits catalyze formation of phosphoseryl adenylate, active site titrations reveal calculation of 2.3 active sites per tetramer, overview; Methanosarcina mazei [Hauenstein 2008b]
- homotetramer; Methanocaldococcus jannaschii [Chen 2017]
- homotetramer (4 * 60000, SDS-PAGE); Methanococcus maripaludis [Liu 2014]
- tetramer; Methanocaldococcus jannaschii, Archaeoglobus fulgidus [Fukunaga 2007]
- tetramer (4 * 60909, calculated from sequence); Methanosarcina mazei [Hauenstein 2008b]
- tetramer (4 * 60909, sequence calculation, 4 * 68992, homotetramer alpha4, mass spectrometry); Methanosarcina mazei [Hauenstein 2008b]
- tetramer (SepRS contains two tRNACys molecules per tetramer indicating an asymmetry of the four identical subunits); Methanocaldococcus jannaschii [Zhang 2008]
- tetramer (homotetramer); Methanococcus maripaludis [Kamtekar 2007]

Molecular weight:
- 250000 Da (gel filtration); Methanosarcina mazei [Hauenstein 2008b]
- 250000 Da (recombinant enzyme,native PAGE, and gel filtration); Methanosarcina mazei [Hauenstein 2008b]
- 255400 Da (recombinant enzyme, mass spectrometry); Methanosarcina mazei [Hauenstein 2008b]
- 270000 Da (gel filtration); Methanococcus maripaludis [Liu 2014]
- 60909 Da (4 * 60909, calculated from sequence); Methanosarcina mazei [Hauenstein 2008b]
- 60909 Da (4 * 60909, sequence calculation, 4 * 68992, homotetramer alpha4, mass spectrometry); Methanosarcina mazei [Hauenstein 2008b]
- 68992 Da (4 * 60909, sequence calculation, 4 * 68992, homotetramer alpha4, mass spectrometry); Methanosarcina mazei [Hauenstein 2008b]

pH optimum:
- 7.5 (assay at); Methanosarcina mazei, Archaeoglobus fulgidus [Hauenstein 2008a, Fukunaga 2008, Hauenstein 2008b]
- 7.6 (assay at); Archaeoglobus fulgidus [Fukunaga 2007]

Temperature optimum:
- 37 °C (assay at); Methanosarcina mazei [Hauenstein 2008a, Hauenstein 2008b]
- 50 °C (assay at); Archaeoglobus fulgidus [Fukunaga 2007, Fukunaga 2008]

Crystal structure:
- hanging drop vapor diffusion method, using 0.1 M Tris-HCl pH 7.0, 0.3M ammonium sulfate, 36% (w/v) 2-methyl-2,4-pentanediol; Methanocaldococcus jannaschii [Chen 2017]
- hanging-drop vapor diffusion, 3.2 A resolution; Methanococcus maripaludis [Kamtekar 2007]
- SepRS tetramer in complex with tRNACys and O-phosphoserine, selenomethionine SAD method, and SepRS-tRNACys binary complex, 0.001 ml of 6-8 mg/ml protein in 10 mM Tris-HCl buffer, pH 8.0, 5 mM MgCl2, 150 mM NaCl and 5 mM 2-mercaptoethanol, and 2 mM O-phospho-L-serine, mixed with 0.001 ml reservoir solution containing 8% w/v PEG 6000 and 1.2 M NaCl, 20°C, cryoprotection by 22% v/v glycerol, X-ray diffraction structure determination and analysis at 2.6 A and 2.8 A resolution, respectively, modeling, determination of crystal structures of SepRS(E418N/E420N)-tRNAOpal-O-phosphoserine and SepRS(E418N/E420N)-tRNAAmber-O-phosphoserine at 3.2 and 3.3 resolutions, respectively; Archaeoglobus fulgidus [Fukunaga 2007]
- sitting drop vapor diffusion method, using 0.1 M MES pH 5.3, 2.37 M ammonium sulfate; Methanocaldococcus jannaschii [Chen 2016]
- tRNA-free SepRS, hanging drop vapor diffusion method, 0.001 ml of protein solution mixed with 0.001 ml reservoir solution containing 11.25% w/v PEG 4,000, 75 mM sodium citrate, 75 mM N-(2-acetamido)iminodiacetic acid-NaOH buffer, pH 6.7, versus 1 ml reservoir solution, 20°C, cryoprotection by 22% v/v glycerol, X-ray diffraction structure determination and analysis at 3.6 A resolution, modeling; Methanocaldococcus jannaschii [Fukunaga 2007]

Cloning:
- expressed in Escherichia coli B834(DE3) cells; Methanocaldococcus jannaschii [Chen 2016, Chen 2017]
- expressed in Escherichia coli Rosetta 2(DE3) cells; Methanococcus maripaludis [Liu 2014]
- expression in Escherichia coli; Methanosarcina mazei [Hauenstein 2008a]
- expression of His-tagged enzyme in Escherichia coli; Methanosarcina mazei [Hauenstein 2008a]
- expression of His-tagged wild-type and mutant enzymes in Escherichia coli; Methanosarcina mazei [Hauenstein 2008b]
- overexpression of wild-type and mutant enzymes in Escherichia coli strain BL21(DE3), overexpression of SeMet-labeled SepRS in Escherichia coli strain B834(DE3); Archaeoglobus fulgidus [Fukunaga 2007]

Purification:
- HisTrap column chromatography, HiTrap heparin column chromatography, and Superdex 200 gel filtration; Methanocaldococcus jannaschii [Chen 2016]
- recombinant; Methanocaldococcus jannaschii, Archaeoglobus fulgidus, Methanosarcina mazei [Fukunaga 2007, Hauenstein 2008b]
- recombinant enzyme; Methanosarcina mazei [Hauenstein 2008a]
- recombinant His-tagged enzyme from Escherichia coli by anion exchange chromatography, gel filtration, and nickel affinity chromatography; Methanosarcina mazei [Hauenstein 2008a]
- recombinant His-tagged wild-type and mutant enzymes from Escherichia coli to homogeneity by nickel affinity chromatography, the His-tag is cleaved off; Methanosarcina mazei [Hauenstein 2008b]
- TALON metal affinity resin column chromatography; Methanococcus maripaludis [Liu 2014]

Application:
- biotechnology (the mutant SepRS-tRNA pairs may be useful for translational incorporation of O-phosphoserine into proteins in response to the stop codons UGA and UAG, so that it could ligate O-phosphoserine to a suppressor tRNA for genetic-code expansion); Archaeoglobus fulgidus [Fukunaga 2007]

Enzyme: EC 6.1.1.27: O-phospho-L-serine-tRNA ligase.
Class: Ligases > Forming carbon-oxygen bonds > Ligases forming aminoacyl-tRNA and related compounds
Synonyms: CysRS, More, O-phosphoseryl-tRNA synthetase, phosphoseryl-tRNA synthetase, phosphoseryl-tRNA synthetases, SepRS
BRENDA pathways: serine metabolism
KEGG pathways: Aminoacyl-tRNA biosynthesis
MetaCyc pathways: L-cysteine biosynthesis II (tRNA-dependent)
Protein:
- Methanocaldococcus jannaschii, Methanococcus maripaludis, no activity in Methanobrevibacter smithii, no activity in Methanosphaera stadtmanae, Methanosarcina mazei, Archaeoglobus fulgidus, Candidatus Bathyarchaeota, Candidatus Parcubacteria, Chloroflexi [Fukunaga 2007, Yuan 2008, Hauenstein 2008a, Zhang 2008, Fukunaga 2008, Hauenstein 2008b, Englert 2013, Mukai 2017, Liu 2014]
- sepS (O30126); Archaeoglobus fulgidus [Fukunaga 2007]
- sepS (Q59054); Methanocaldococcus jannaschii [Chen 2016, Chen 2017]
- sepS (Q6LZE1); Methanococcus maripaludis [Kamtekar 2007]
Names used:
- the enzyme is a class II tRNA synthetase; Methanosarcina mazei [Hauenstein 2008b]
- the enzyme is a class II tRNA synthetase and belongs to the PLP-dependent superfamily of enzymes; Methanosarcina mazei [Hauenstein 2008a]
- CysRS; Methanocaldococcus jannaschii, Archaeoglobus fulgidus [Fukunaga 2007, Chen 2016]
- Cysteinyl-tRNA synthetase; Methanocaldococcus jannaschii [Chen 2016]
- O-phosphoseryl-tRNA synthetase; Methanococcus maripaludis, Methanocaldococcus jannaschii, Archaeoglobus fulgidus, Candidatus Bathyarchaeota, Candidatus Parcubacteria, Chloroflexi [Englert 2013, Chen 2016, Mukai 2017, Chen 2017]
- phosphoseryl-tRNA synthetase; Methanosarcina mazei, Archaeoglobus fulgidus, Methanococcus maripaludis [Hauenstein 2008a, Fukunaga 2008, Hauenstein 2008b, Kamtekar 2007, Liu 2014]
- phosphoseryl-tRNA synthetases; Archaeoglobus fulgidus [Fukunaga 2008]
- SepRS; Methanococcus maripaludis, Methanosarcina mazei, Archaeoglobus fulgidus, Methanocaldococcus jannaschii, Candidatus Bathyarchaeota, Candidatus Parcubacteria, Chloroflexi [Yuan 2008, Hauenstein 2008a, Fukunaga 2008, Hauenstein 2008b, Kamtekar 2007, Englert 2013, Chen 2016, Mukai 2017, Chen 2017, Liu 2014]
- SepRS (SepRSSepCysS binary complex); Methanocaldococcus jannaschii [Zhang 2008]
- sepS; Methanocaldococcus jannaschii, Methanococcus maripaludis [Chen 2017, Liu 2014]

References:
[Fukunaga 2007] Fukunaga, R.; Yokoyama, S. Structural insights into the first step of RNA-dependent cysteine biosynthesis in archaea (2007), Nat. Struct. Mol. Biol., 14, 272-279.
[Yuan 2008] Yuan, J.; Sheppard, K.; Soell, D. Amino acid modifications on tRNA (2008), Acta Biochim. Biophys. Sin. (Shanghai), 40, 539-553.
[Hauenstein 2008a] Hauenstein, S.I.; Perona, J.J. Redundant synthesis of cysteinyl-tRNACys in Methanosarcina mazei (2008), J. Biol. Chem., 283, 22007-22017.
[Zhang 2008] Zhang, C.M.; Liu, C.; Slater, S.; Hou, Y.M. Aminoacylation of tRNA with phosphoserine for synthesis of cysteinyl-tRNA(Cys) (2008), Nat. Struct. Mol. Biol., 15, 507-514.
[Fukunaga 2008] Fukunaga, R.; Harada, Y.; Hirao, I.; Yokoyama, S. Phosphoserine aminoacylation of tRNA bearing an unnatural base anticodon (2008), Biochem. Biophys. Res. Commun., 372, 480-485.
[Hauenstein 2008b] Hauenstein, S.I.; Hou, Y.M.; Perona, J.J. The homotetrameric phosphoseryl-tRNA synthetase from Methanosarcina mazei exhibits half-of-the-sites activity (2008), J. Biol. Chem., 283, 21997-22006.
[Kamtekar 2007] Kamtekar, S.; Hohn, M.J.; Park, H.S.; Schnitzbauer, M.; Sauerwald, A.; Söll, D.; Steitz, T.A. Toward understanding phosphoseryl-tRNACys formation: the crystal structure of Methanococcus maripaludis phosphoseryl-tRNA synthetase (2007), Proc. Natl. Acad. Sci. USA, 104, 2620-2625.
[Englert 2013] Englert, M.; Moses, S.; Hohn, M.; Ling, J.; ODonoghue, P.; Soell, D. Aminoacylation of tRNA 2'- or 3'-hydroxyl by phosphoseryl- and pyrrolysyl-tRNA synthetases (2013), FEBS Lett., 587, 3360-3364.
[Chen 2016] Chen, M.; Nakazawa, Y.; Kubo, Y.; Asano, N.; Kato, K.; Tanaka, I.; Yao, M. Crystallographic analysis of a subcomplex of the transsulfursome with tRNA for Cys-tRNACys synthesis (2016), Acta Crystallogr. Sect. F, 72, 569-572 .
[Mukai 2017] Mukai, T.; Crnkovic, A.; Umehara, T.; Ivanova, N.; Kyrpides, N.; Soll, D. RNA-dependent cysteine biosynthesis in bacteria and archaea (2017), mBio, 8, e00561-17 .
[Chen 2017] Chen, M.; Kato, K.; Kubo, Y.; Tanaka, Y.; Liu, Y.; Long, F.; Whitman, W.B.; Lill, P.; Gatsogiannis, C.; Raunser, S.; Shimizu, N.; Shinoda, A.; Nakamura, A.; Tanaka, I.; Yao, M. Structural basis for tRNA-dependent cysteine biosynthesis (2017), Nat. Commun., 8, 1521 .
[Liu 2014] Liu, Y.; Nakamura, A.; Nakazawa, Y.; Asano, N.; Ford, K.A.; Hohn, M.J.; Tanaka, I.; Yao, M.; Soell, D. Ancient translation factor is essential for tRNA-dependent cysteine biosynthesis in methanogenic archaea (2014), Proc. Natl. Acad. Sci. USA, 111, 10520-10525 .